microRNA: hsa-miR-320c
Species: Homo sapiens
Database: DIANA-TarBase

Experimentally supported targets (70):
- ABHD12 (abhydrolase domain containing 12, lysophospholipase)
- ACTR2 (actin related protein 2)
- AGO1 (argonaute RISC component 1)
- ARFIP1 (ARF interacting protein 1)
- ASXL2 (ASXL transcriptional regulator 2)
- ATM (ATM serine/threonine kinase)
- BABAM2 (BRISC and BRCA1 A complex member 2)
- BLOC1S1 (biogenesis of lysosomal organelles complex 1 subunit 1)
- BROX (BRO1 domain and CAAX motif containing)
- BTG2 (BTG anti-proliferation factor 2)
- CAP1 (cyclase associated actin cytoskeleton regulatory protein 1)
- CCDC82 (coiled-coil domain containing 82)
- CNIH1 (cornichon family member 1)
- CYB561D1 (cytochrome b561 family member D1)
- DCP1A (decapping mRNA 1A)
- DESI2 (desumoylating isopeptidase 2)
- GARRE1 (granule associated Rac and RHOG effector 1)
- GPCPD1 (glycerophosphocholine phosphodiesterase 1)
- HEATR1 (HEAT repeat containing 1)
- HIPK1 (homeodomain interacting protein kinase 1)
- HLA-DPA1 (major histocompatibility complex, class II, DP alpha 1)
- INTS14 (integrator complex subunit 14)
- KLF13 (KLF transcription factor 13)
- KRIT1 (KRIT1 ankyrin repeat containing)
- LRP6 (LDL receptor related protein 6)
- LYN (LYN proto-oncogene, Src family tyrosine kinase)
- MAP1A (microtubule associated protein 1A)
- MID1IP1 (MID1 interacting protein 1)
- MIER3 (MIER family member 3)
- MLLT3 (MLLT3 super elongation complex subunit)
- MT-CO3 (mitochondrially encoded cytochrome c oxidase III)
- MT-ND1 (mitochondrially encoded NADH dehydrogenase 1)
- PBX3 (PBX homeobox 3)
- PCDHA2 (protocadherin alpha 2)
- PIKFYVE (phosphoinositide kinase, FYVE-type zinc finger containing)
- PLEKHA3 (pleckstrin homology domain containing A3)
- POLR2A (RNA polymerase II subunit A)
- POU2F1 (POU class 2 homeobox 1)
- PPM1A (protein phosphatase, Mg2+/Mn2+ dependent 1A)
- RAB11FIP2 (RAB11 family interacting protein 2)
- RAB14 (RAB14, member RAS oncogene family)
- RAB3IP (RAB3A interacting protein)
- RACK1 (receptor for activated C kinase 1)
- RAD23B (RAD23 nucleotide excision repair protein B)
- RARG (retinoic acid receptor gamma)
- RGS10 (regulator of G protein signaling 10)
- RIT1 (Ras like without CAAX 1)
- RNF139 (ring finger protein 139)
- RNF185 (ring finger protein 185)
- RORA (RAR related orphan receptor A)
- RRP1B (ribosomal RNA processing 1B)
- SEC14L1 (SEC14 like lipid binding 1)
- SFT2D2 (SFT2 domain containing 2)
- SLC2A3 (solute carrier family 2 member 3)
- SMNDC1 (survival motor neuron domain containing 1)
- SSX2IP (SSX family member 2 interacting protein)
- SURF4 (surfeit 4)
- TASOR2 (transcription activation suppressor family member 2)
- TCF7L2 (transcription factor 7 like 2)
- TESPA1 (thymocyte expressed, positive selection associated 1)
- TET3 (tet methylcytosine dioxygenase 3)
- TMED10 (transmembrane p24 trafficking protein 10)
- TRAPPC14 (trafficking protein particle complex subunit 14)
- TRIM24 (tripartite motif containing 24)
- UBAP1 (ubiquitin associated protein 1)
- UBE2W (ubiquitin conjugating enzyme E2 W)
- UNK (unk zinc finger)
- WARS1 (tryptophanyl-tRNA synthetase 1)
- WWTR1 (WW domain containing transcription regulator 1)
- XPO4 (exportin 4)
